Pathway figure: Schematic diagram outlining the steps in ENaC recycling and delivery to the apical membrane
Paper: Regulation of the epithelial sodium channel by membrane trafficking. Michael B. Butterworth, et al. Am J Physiol Renal Physiol. 2009 Jan;296(1):F10-F24. PMC2636908, F2

Caption: Schematic diagram outlining the steps in ENaC recycling and delivery to the apical membrane. Following synthesis and assembly (yellow Golgi apparatus), channels are transported to the apical surface (yellow vesicle) and can be localized in lipid raft membrane domains (Rafts). It is also possible that ENaC enters the regulated recycling pathway directly (? and arrow), but no support for this idea has yet emerged. Those channels retrieved from the apical surface (see ) and delivered to the ARE are trafficked back to the apical membrane through the involvement of Rab proteins (most likely Rab11, 27). Delivery of ENaC to the apical surface is regulated by RhoA and sorting nexin 3 (SN3) and vesicle fusion is mediated by SNARE proteins (SNAREs). Details of the mechanisms of ENaC delivery are provided in the text.
